A drug

## Properties
- Component: d-Camphor, (Ethanol | Methylated alcohol)

## Efficacy
- Analgesic, Anti-inflammatory, Antipruritic

The drug described above: d-Camphor and ethanol
KEGG drug D04761
Also called: Camphor (TN)

## Cross-references
- PubChem: 17398158
